MOB1B
Type: protein
Organism: Homo sapiens
Identifier: Q7L9L4
Protein name: MOB kinase activator 1B

Curated causal relations that act on it:
1. PTPN5 (Tyrosine-protein phosphatase non-receptor type 5) up-regulates the activity of MOB1B by dephosphorylation at Tyr26 (IPEGSHQyELLKHAE).
  Evidence (PMID 28675297; Homo sapiens): PTPN5 dephosphorylates Mob1a at Y26 residue.
2. STK3 (Serine/threonine-protein kinase 3) up-regulates MOB1B by phosphorylation at Thr12 (FGSRSSKtFKPKKNI), Thr35 (LLKHAEAtLGSGNLR).
  Evidence (PMID 23431053; Homo sapiens): Mob1, when phosphorylated by MST1/2, binds to the autoinhibitory motif in Lats1/2, which in turn leads to the phosphorylation of the Lats activation loop (Lats1 S909 and Lats2 S872) and thereby an increase of their kinase activity
  Evidence (PMID 21808241; Homo sapiens; The regulation of MOB1 and LATS1/2 by MST1/2 may be organ and disease-specific.): Mob1, which forms a complex with lats1/2, is also phosphorylated by mst1/2, resulting in an enhanced lats1/2 mob1 interaction.
3. STK3/4 (protein family: STK4, STK3) up-regulates MOB1B by phosphorylation.
  Evidence (PMID 21808241; Homo sapiens; The regulation of MOB1 and LATS1/2 by MST1/2 may be organ and disease-specific.): Mob1, which forms a complex with lats1/2, is also phosphorylated by mst1/2, resulting in an enhanced lats1/2 mob1 interaction.
4. STK4 (Serine/threonine-protein kinase 4) up-regulates MOB1B by phosphorylation at Thr35 (LLKHAEAtLGSGNLR), Thr12 (FGSRSSKtFKPKKNI).
  Evidence (PMID 23431053; Homo sapiens): Mob1, when phosphorylated by MST1/2, binds to the autoinhibitory motif in Lats1/2, which in turn leads to the phosphorylation of the Lats activation loop (Lats1 S909 and Lats2 S872) and thereby an increase of their kinase activity
  Evidence (PMID 21808241; Homo sapiens; MOB1a and MOB1b are near identical to each other with protein sequence homology>90%, and more importantly, both of them are putative tumor suppressors.): Mob1, which forms a complex with lats1/2, is also phosphorylated by mst1/2, resulting in an enhanced lats1/2mob1 interaction.